mitogen-activated protein kinase binding protein 1
KEGG ortholog K21763
Symbol: MAPKBP1

Diseases:
- Nephronophthisis (H00537)

Functional classification:
- KEGG Orthology (KO) > Brite Hierarchies > Protein families: genetic information processing > Chromosome and associated proteins
- Chromosome and associated proteins > Eukaryotic type > Centrosome formation proteins > Other centrosome associated proteins

Genes in model organisms:
- Homo sapiens (human): MAPKBP1
- Mus musculus (house mouse): Mapkbp1
- Drosophila melanogaster (fruit fly): Wdr62
- Rattus norvegicus (rat): Mapkbp1
- Danio rerio (zebrafish): mapkbp1

References:
- Homma K et al. Alternative splice variants encoding unstable protein domains exist in the human brain. J Mol Biol 343:1207-20 (2004) doi:10.1016/j.jmb.2004.09.028
